LRCH1: innate immunity interactions
Curated in InnateDB. Organism: Homo sapiens.

- LRCH1 interacts with SMAD3 (physical association). tandem affinity purification, keratinocyte, keratinocyte cell line, PMID 18729074; affinity chromatography technology, PMID 18729074